Curated chemical-gene interactions, Comparative Toxicogenomics Database
Organism: Canis lupus familiaris

The compound results in decreased expression of protein:
- CDKN2A, GADD45A (PMID 14729356)

The compound results in increased expression of protein:
- GADD45A (PMID 14729356)

The compound results in increased activity of protein:
- TERT (PMID 14729356)

Compound: tert-Butylhydroperoxide (MeSH D020122)
